# conserved hypothetical protein (PA0653); also called yhfA

Organism: Pseudomonas aeruginosa PAO1
Location: Cytoplasmic
General function: response to oxidative stress